EC 1.13.11.2: catechol 2,3-dioxygenase (BRENDA) (part 3 of 7)
Reaction: catechol + O2 = 2-hydroxymuconate-6-semialdehyde

Substrates and products (continued):
- 4-methylcatechol + O2 -> 2-hydroxy-3-methyl-6-oxohexa-2,4-dienoate (101.91% activity compared to catechol); Planococcus sp. S5 [Hupert-Kocurek 2015, Hupert-Kocurek 2014b]
- 4-methylcatechol + O2 -> 2-hydroxy-3-methyl-6-oxohexa-2,4-dienoate (best substrate for isoform C23O2 (280.7% activity compared to catechol), while isoform C23O1 shows 87.4% activity compared to catechol); uncultured bacterium [Guo 2015]
- 4-methylcatechol + O2 -> 2-hydroxy-3-methyl-6-oxohexa-2,4-dienoate (highly specific for); Pseudomonas putida [Iwaki 1982]
- 4-methylcatechol + O2 -> 2-hydroxy-3-methyl-6-oxohexa-2,4-dienoate (hypoxic strains with significantly higher affinities); Pseudomonas fluorescens, Pseudomonas sp., Pseudomonas putida, Burkholderia cepacia, Ralstonia pickettii, Pseudomonas fluorescens CFS 215, Ralstonia pickettii PK01, Burkholderia cepacia G4, Pseudomonas sp. W31 [Kukor 1996]
- 4-methylcatechol + O2 -> 2-hydroxy-3-methyl-6-oxohexa-2,4-dienoate (weak); Geobacillus thermoleovorans, Geobacillus thermoleovorans A2 [Milo 1999]
- 4-methylcatechol + O2 -> 2-hydroxy-4-methyl-6-oxohexa-2,4-dienoate (about 47% of the rate with catechol); Pseudomonas putida, Pseudomonas putida UCC2 [Mars 1999]
- 4-methylcatechol + O2 -> 2-hydroxy-4-methyl-6-oxohexa-2,4-dienoate (about 65% of the rate with catechol); Saccharolobus solfataricus, Saccharolobus solfataricus 98/2 [Chae 2007]
- 4-methylcatechol + O2 -> 2-hydroxy-4-methyl-6-oxohexa-2,4-dienoate (about 89% of the rate with catechol); Pseudomonas putida [Mars 1999]
- 4-methylcatechol + O2 -> 2-hydroxy-4-methylmuconate semialdehyde; Rhodococcus sp., Pseudomonas sp. [Kim 2005, Junca 2004]
- 4-methylcatechol + O2 -> 2-hydroxy-4-methylmuconate semialdehyde (111.4% compared to the activity with catechol); Sphingobium scionense, Sphingobium scionense DSM 19371 [Muthu 2018]
- 4-methylcatechol + O2 -> 2-hydroxy-4-methylmuconate semialdehyde (rapid inactivation of enzyme during turnover); Pseudomonas stutzeri [Viggiani 2004]
- 4-methylcatechol + O2 -> 2-hydroxy-4-methylmuconate semialdehyde (very effective substrate); Pseudomonas sp. [Jeong 2003]
- 4-methylcatechol + O2 -> 2-hydroxy-5-methyl-6-oxohexa-2,4-dienoate; Pseudomonas putida, Oceanimonas marisflavi, Oceanimonas marisflavi 102-Na3 [Inoue 1995, Li 2021]
- 4-methylcatechol + O2 -> 2-hydroxy-5-methyl-6-oxohexa-2,4-dienoate (2.7% of the activity as compared to 3-ethylcatechol); Halalkalibacterium ligniniphilum, Halalkalibacterium ligniniphilum L1 [Adewale 2021]
- 4-methylcatechol + O2 -> 2-hydroxy-5-methyl-6-oxohexa-2,4-dienoate (67.7% of the activity as compared to catechol); Thauera sp. K11 [Xi 2018]
- 4-methylcatechol + O2 -> 2-hydroxy-5-methyl-6-oxohexa-2,4-dienoate (wild-type enzyme shows 92.1% of the activity as compared to catechol. The activities of the mutant enzyme T254A increases 2.5fold as compared to catechol); Rhodococcus sp. 2G [Zeng 2020]
- 4-methylcatechol + O2 -> ?; Planococcus sp. (in: Bacteria), Planococcus sp. (in: Bacteria) S5, Stenotrophomonas maltophilia, Saccharolobus solfataricus, Saccharolobus solfataricus P2 [Hupert-Kocurek 2012, Wojcieszynska 2012, Izzo 2005]
- 4-methylcatechol + O2 -> ? (57% of the activity with catechol); Acinetobacter sp., Acinetobacter sp. YAA [Takeo 2007a]
- 4-methylcatechol + O2 -> ? (about 65% of activity with catechol); Saccharolobus solfataricus [Chae 2007]
- 4-methylcatechol + O2 -> ? (activity is 5.72fold higher than with catechol); Pseudomonas putida [Takeo 2007b]
- 4-Methylphenol + O2 -> ?; Staphylococcus epidermidis [Mohite 2015]
- 4-n-butylcatechol + O2 -> ? (activity is 1.85fold higher than with catechol); Pseudomonas putida [Takeo 2007b]
- 4-n-heptylcatechol + O2 -> ? (45% of the activity with catechol); Pseudomonas putida [Takeo 2007b]
- 4-n-hexylcatechol + O2 -> ? (53% of the activity with catechol); Pseudomonas putida [Takeo 2007b]
- 4-n-nonylcatechol + O2 -> ? (10% of the activity with catechol); Pseudomonas putida [Takeo 2007b]
- 4-nitrocatechol + O2 -> 2-hydroxy-4-nitromuconate semialdehyde; Pseudomonas putida [Ishida 2004]
- 4-nitrocatechol + O2 -> 2-hydroxy-4-nitromuconate semialdehyde (rapid inactivation of enzyme during turnover); Pseudomonas stutzeri [Viggiani 2004]
- 4-nitrophenol + O2 -> ? (best substrate); Staphylococcus epidermidis [Mohite 2015]
- butanol + O2 -> ?; Stenotrophomonas maltophilia [Wojcieszynska 2012]
- catechol + O2 -> 2-hydroxymuconate semialdehyde; Alcaligenes sp., Alcaligenes sp. 0-1, Pseudomonas sp., Pseudomonas putida, Pseudomonas aeruginosa, Pseudomonas putida PpG 1064, Escherichia coli, Rhodococcus rhodochrous, Rhodococcus rhodochrous CTM, Pseudomonas putida mt-2, Pseudomonas putida T-2, Pseudomonas putida KT 2440, Pseudomonas putida PaW94, Geobacillus thermoleovorans, Geobacillus thermoleovorans A2, Escherichia coli JM83, Sphingomonas sp., Pseudomonas sp. ND6, Pseudomonas putida mt-2 / ATCC 33015 / DSM 3931 / NCIB 12182 / NCIMB 12182, Saccharolobus solfataricus, Saccharolobus solfataricus 98/2, Pseudomonas putida UCC2, Acinetobacter sp., Acinetobacter sp. YAA, Pseudomonas putida MT4, Bacillus subtilis, Bacillus subtilis 168, Pseudomonas putida SH1 [Junker 1994b, Gibson 1971, Arciero 1985, Kachhy 1976, Ghosal 1987, Williams 1990, Hori 1973, Nozaki 1963, Candidus 1994, Klecka 1981, Bartels 1984, Kataeva 1990, Lee 1977, Saeki 1980, Iwaki 1982, Takemori 1971, Nakai 1983, Cerdan 1994, Park 2002, Murakami 1998, Milo 1999, Kita 1999, Bertini 1994b, Cerdan 1995, Kobayashi 1995]
- catechol + O2 -> 2-hydroxymuconate semialdehyde; further papers [Tropel 2002, Okuta 2003, Jiang 2004, Ishida 2004, Junca 2004, Farr 1968, Chae 2007, Mars 1999, Takeo 2007a, Takeo 2007b, Chi 2010, Huang 2010, George 2011]
- catechol + O2 -> 2-hydroxymuconate semialdehyde (and 4-chlorocatechol, best substrates); Saccharolobus solfataricus, Saccharolobus solfataricus 98/2 [Chae 2007]
- catechol + O2 -> 2-hydroxymuconate semialdehyde (best substrates); Pseudomonas putida [Mars 1999]
- catechol + O2 -> 2-hydroxymuconate semialdehyde (extradiol dioxygenase reaction); Escherichia coli [Brivio 2009]
- catechol + O2 -> 2-hydroxymuconate semialdehyde (highly specific for); Pseudomonas sp., Pseudomonas sp. OC1, Pseudomonas sp. S-47, Cupriavidus necator, Cupriavidus necator DSM 531, Pseudomonas putida, Pseudomonas putida UWC1-pQM899, Geobacillus stearothermophilus [Kojima 1961, Kim 1997, Kang 1998, Edghill 1999, Chen 1998]
- catechol + O2 -> 2-hydroxymuconate semialdehyde (hypoxic strains have enzymes with significantly higher affinities for catechol than for nonhypoxic strains); Pseudomonas fluorescens, Pseudomonas sp., Pseudomonas putida, Burkholderia cepacia, Ralstonia pickettii, Pseudomonas fluorescens CFS 215, Ralstonia pickettii PK01, Burkholderia cepacia G4, Pseudomonas sp. W31 [Kukor 1996]
- catechol + O2 -> 2-hydroxymuconate semialdehyde (most effective substrate); Pseudomonas stutzeri, Pseudomonas stutzeri OX1 [Viggiani 2004]
- catechol + O2 -> 2-hydroxymuconate semialdehyde (poor substrate); Rhodococcus sp., Rhodococcus sp. DK17, Pseudomonas sp., Pseudomonas sp. KL28 [Kim 2005, Jeong 2003]
- catechol + O2 -> 2-hydroxymuconate semialdehyde (the enzyme shows the highest activity against catechol and 4-chlorocatechol); Saccharolobus solfataricus, Saccharolobus solfataricus 98/2 [Comte 2013]
- catechol + O2 -> 2-hydroxymuconate-6-semialdehyde; Stenotrophomonas maltophilia, Saccharolobus solfataricus, Saccharolobus solfataricus P2, Halobacterium sp., Sphingobium scionense, Sphingobium scionense DSM 19371, Pseudomonas sp. HA10, Rhodococcus sp. 2G, Oceanimonas marisflavi, Oceanimonas marisflavi 102-Na3 [Wojcieszynska 2012, Izzo 2005, Acikgoz 2016, Muthu 2018, Hassan 2017, Zeng 2020, Li 2021]
- catechol + O2 -> 2-hydroxymuconate-6-semialdehyde (1.5% of the activity as compared to 3-ethylcatechol); Halalkalibacterium ligniniphilum, Halalkalibacterium ligniniphilum L1 [Adewale 2021]
- catechol + O2 -> 2-hydroxymuconate-6-semialdehyde (100% activity); Planococcus sp. S5 [Hupert-Kocurek 2015]
- catechol + O2 -> 2-hydroxymuconate-6-semialdehyde (best substrate for isoform C23O1 (100% activity)); uncultured bacterium [Guo 2015]
- catechol + O2 -> 2-hydroxymuconate-6-semialdehyde (compared to the enzyme from Sphingobium yanoikuyae XLDN2-5, the recombinant Escherichia coli BL21 overexpressed C23O exhibits higher catalytic activity towards catechol. The whole cells provided a better environment for C23O to maintain its catalytic activity and stability compared with crude enzyme); Sphingobium yanoikuyae, Sphingobium yanoikuyae XLDN2-5 [Liu 2019]
- catechol + O2 -> ? (assay at pH 7.5, 30°C); Pseudomonas sp., Pseudomonas sp. CGMCC2953 [Wei 2009]
- catechol + O2 -> cis,cis-muconate; Stenotrophomonas maltophilia, Stenotrophomonas maltophilia KB2 [Guzik 2009]
- ethanol + O2 -> ?; Stenotrophomonas maltophilia [Wojcieszynska 2012]
- hydroquinone + O2 -> ? (immobilized enzyme, no activity with the free enzyme); Stenotrophomonas maltophilia, Stenotrophomonas maltophilia KB2 [Wojcieszynska 2012]
- methanol + O2 -> ?; Stenotrophomonas maltophilia [Wojcieszynska 2012]
- methylbenzene + O2 -> ?; Staphylococcus epidermidis [Mohite 2015]
- naphthalene + O2 -> ?; Pseudomonas putida, Pseudomonas putida BNF1 [Xie 2014]
- pentachlorophenol + O2 -> ?; Pseudomonas putida, Pseudomonas putida BNF1 [Xie 2014]
- phenanthrene + O2 -> ?; Pseudomonas putida, Pseudomonas putida BNF1 [Xie 2014]
- phenol + O2 -> 2-hydroxymuconic semialdehyde (utilize phenol as sole carbon and energy source, concentration of phenol diversify from 25 mg/l to 1000 mg/l, assay at 28°C, pH 6.8-7.0); Alcaligenes faecalis, Alcaligenes faecalis IS-46 [Zhu 2008]
- phenol + O2 -> ?; Planococcus sp. (in: Bacteria), Planococcus sp. (in: Bacteria) S5, Variovorax sp., Variovorax sp. 12S [Hupert-Kocurek 2012, Hupert-Kocurek 2013a]
- propanol + O2 -> ?; Stenotrophomonas maltophilia [Wojcieszynska 2012]
- protocatechualdehyde + O2 -> ?; Pseudomonas putida [Iwaki 1982]
- protocatechualdehyde + O2 -> ? (weak); Pseudomonas putida [Kobayashi 1995]
- protocatechuate + O2 -> ?; Cupriavidus necator [Kang 1998]
- pyrogallol + O2 -> ?; Oceanimonas marisflavi, Oceanimonas marisflavi 102-Na3 [Li 2021]
- tetrachlorohydroquinone + O2 -> ? (immobilized enzyme, no activity with the free enzyme); Stenotrophomonas maltophilia [Wojcieszynska 2012]

Metals and ions:
- not: Co2+, Mn2+, Cu2+, Cr3+, Zn2+, Ni2+, Cd2+, Ca2+; Pseudomonas sp. [Kojima 1961]
- Al3+ (5 mM, 101.7% of original activity); Thauera sp. K11 [Xi 2018]
- Al3+ (the enzyme activity increases in the presence of Al3+); uncultured bacterium [Guo 2015]
- Cu2+ (5 mM, 232.8% of original activity); Thauera sp. K11 [Xi 2018]
- Cu2+ (the enzyme activity increases in the presence of Cu2+); uncultured bacterium [Guo 2015]
- Fe2+; Pseudomonas putida [Hori 1973, Bertini 1994b]
- Fe2+ (0.6 mol of iron per mol of protein); Pseudomonas sp. [Murakami 1998]
- Fe2+ (1 atom of iron per molecule); Pseudomonas sp., Pseudomonas putida [Gibson 1971, Nozaki 1963]
- Fe2+ (3 gatom of iron per mol of enzyme); Pseudomonas putida [Takemori 1971]
- Fe2+ (3.7 mol of iron per mol of enzyme or 0.93 mol per mol of the subunit); Pseudomonas putida [Kobayashi 1995]
- Fe2+ (4 gatom of iron per mol of enzyme); Pseudomonas putida mt-2 [Nakai 1983]
- Fe2+ (Fe2þ ion binding is facilitated via four ligands: two histidine residues, one glutamate residue and one molecule of water, overview); Stenotrophomonas maltophilia [Wojcieszynska 2011]
- Fe2+ (FeCl2 and FeSO4 activate metapyrocatechase 2, no effect on metapyrocatechase 1); Pseudomonas aeruginosa [Kataeva 1990]
- Fe2+ (active site Fe2+); Pseudomonas putida [Arciero 1985]
- Fe2+ (activity is closely related to specific content of iron in this protein); Pseudomonas putida [Takemori 1971]
- Fe2+ (at 1 mM, Fe2+ leads to 22fold activity increase); Halalkalibacterium ligniniphilum [Adewale 2021]
- Fe2+ (enzyme might undergo oxidation of its active-site ferrous iron atom); Pseudomonas putida [Tropel 2002]
- Fe2+ (incubation of the purified enzyme (PheB) with Fe2+ and ascorbate increases its activity by approximately sevenfold); Geobacillus stearothermophilus [Sugimoto 2006]
- Fe2+ (one atom of iron per monomer of the wild-type enzyme); Pseudomonas putida [Cerdan 1994]
- Fe2+ (one iron per enzyme subunit, AAS, iron is tightly bound); Geobacillus thermoleovorans [Milo 1999]
- Fe2+ (the active site comprises three Fe2+ ligands His153, His214 and Glu265); Pseudomonas putida mt-2 [Kita 1999]
- Fe2+ (the activity loss following H2O2 treatment is directly correlated with nearly stoichiometric titration of the active site Fe2+); Pseudomonas aeruginosa [Hassett 2000]
- Fe2+ (the enzyme activity increases in the presence of Fe2+ (isoform C23O1 shows 265.65% activity at 5 mM)); uncultured bacterium [Guo 2015]
- Fe2+ (the enzyme contains Fe2+ as a cofactor); Pseudomonas putida [Huang 2010]
- Fe2+ (the enzyme contains about 2 mol of Fe2+ per mole of protein); Saccharolobus solfataricus [Izzo 2005]
- Fe3+ (the enzyme activity increases in the presence of Fe3+ (isoform C23O2 shows 377.37% activity at 5 mM)); uncultured bacterium [Guo 2015]
- Iron; Pseudomonas putida [Hugo 1998]
- Iron (bound to protein); Pseudomonas sp., Sphingomonas sp. [Okuta 2003]
- Iron (the enzyme contains 0.92 iron atoms per subunit); Thauera sp. K11 [Xi 2018]
- K+ (included in assay medium); Pseudomonas putida [Cao 2008]
- Mg2+ (5 mM, 118.1% of original activity); Thauera sp. K11 [Xi 2018]
- Mn2+ (5 mM, 195.7% of original activity); Thauera sp. K11 [Xi 2018]
- Mn2+ (at 1 mM, Mn2+ leads to 230fold activity increase); Halalkalibacterium ligniniphilum [Adewale 2021]

Activators (+):
- 8-hydroxyquinoline; Stenotrophomonas maltophilia [Wojcieszynska 2013]
- ascorbate (incubation of the purified enzyme (PheB) with Fe2+ and ascorbate increases its activity by approximately sevenfold); Geobacillus stearothermophilus [Sugimoto 2006]
- EDTA; Stenotrophomonas maltophilia [Wojcieszynska 2013]
- KCl (2 M, more than 2fold stimulation); Halobacterium sp. [Acikgoz 2016]
- Phenanthroline; Stenotrophomonas maltophilia [Wojcieszynska 2013]

Inhibitors (-):
- C23O activity (TodE) is unaffected by styrene, toluene, and 3-methylcatechol; Pseudomonas putida [George 2011]
- not inhibitory: EDTA, o-phenanthroline, 2,2'-dipyridyl; Saccharolobus solfataricus [Chae 2007]
- (1R,2R)-trans-1,2-cyclohexanediol; Pseudomonas putida [Kobayashi 1995]
- (1S,2S)-trans-1,2-cyclohexanediol; Pseudomonas putida [Kobayashi 1995]
- 1-naphthoquinoline; Pseudomonas putida [Kobayashi 1995]
- 2-butanone; Pseudomonas putida [Bertini 1994b]
- 2-chlorophenol; Pseudomonas putida mt-2, Pseudomonas putida [Bertini 1994a, Bertini 1994b]
- 2-Fluorophenol; Pseudomonas putida [Arciero 1985, Bertini 1994b]
- 2-hydroxyacetophenone; Pseudomonas putida [Bertini 1994b]
- 2-hydroxybenzyl alkohol; Pseudomonas putida [Arciero 1985, Bertini 1994b]
- 2-methoxyphenol; Pseudomonas putida [Bertini 1994b]
- 2-Pentanone; Pseudomonas putida [Bertini 1994b]
- 3-chlorocatechol; Pseudomonas putida, Pseudomonas sp. HA10, Pseudomonas sp. HB01 [Klecka 1981, Hassan 2018, Hassan 2014b]
- 3-chlorocatechol (in the presence of O2); Pseudomonas putida mt-2 [Bartels 1984]
- 3-chlorocatechol (rapid inactivation); Pseudomonas sp. HA10 [Hassan 2017]
- 3-fluorocatechol (in the presence of O2); Pseudomonas putida mt-2 [Bartels 1984]
- 3-methylcatechol (suicide inhibition); Escherichia coli, Pseudomonas putida [Cerdan 1995]
- 3-Pentanone; Pseudomonas putida [Bertini 1994b]
- 3-vinylcatechol (C23O activity (TodE) is almost completely abrogated by exposure to 0.2 mM 3-vinylcatechol); Pseudomonas putida [George 2011]
- 4-Chlorocatechol; Pseudomonas putida, Pseudomonas putida mt-2 [Klecka 1981, Bartels 1984]
- 4-Methyl-2-nitrophenol; Pseudomonas putida [Kobayashi 1995]
- 4-methylcatechol; Pseudomonas putida [Tropel 2002]
- 4-methylcatechol (suicide inhibition); Escherichia coli, Pseudomonas putida [Cerdan 1995]
- 8-hydroxyquinoline (weak); Pseudomonas putida [Nozaki 1963]
- acetone; Pseudomonas aeruginosa, Pseudomonas putida [Kachhy 1976, Bertini 1994b, Kobayashi 1995]
- acetophenone; Pseudomonas putida [Bertini 1994b]
- Ag+; Pseudomonas putida, Pseudomonas aeruginosa, Pseudomonas sp. [Nozaki 1963, Kataeva 1990, Kojima 1961, Murakami 1998]
- Ag+ (5 mM, 42.2% of original activity); Thauera sp. K11 [Xi 2018]
- ATP; Pseudomonas aeruginosa [Kachhy 1976]
- benzoate; Pseudomonas putida [Kobayashi 1995]
- benzyl alkohol; Pseudomonas putida [Bertini 1994b]
- Ca2+ (5 mM, 93.1% of original activity); Thauera sp. K11 [Xi 2018]
- catechol (suicide inhibition); Escherichia coli, Pseudomonas putida [Cerdan 1995]
- catechol (wild-type enzyme: substrate inhibition. Mutant enzyme E286K: no substrate inhibition); Acinetobacter sp. [Takeo 2007a]
- Cd2+ (minimal inhibitory concentrations cadmium to Variovorax sp. 12S strain in different media, overview); Variovorax sp. [Hupert-Kocurek 2013a]
- CuCl; Pseudomonas aeruginosa [Kataeva 1990]
- CuSO4; Pseudomonas aeruginosa, Pseudomonas sp. [Kataeva 1990, Murakami 1998]
- CuSO4 (the immobilized enzyme is less sensitive compared to the free enzyme); Stenotrophomonas maltophilia [Wojcieszynska 2012]
- diethyldicarbonate; Rhodococcus rhodochrous [Candidus 1994]
- ethanol; Pseudomonas putida [Bertini 1994b]
- Fe2+; Pseudomonas putida [Nozaki 1963]
- Fe2+ (5 mM, 47.4% of original activity); Thauera sp. K11 [Xi 2018]
- Fe3+ (5 mM, 99.4% of original activity); Thauera sp. K11 [Xi 2018]
- H2O2 (complete inhibition at 0.06 mM, addition of ascorbic acid suppresses the inhibitory effect of hydrogen peroxide); Stenotrophomonas maltophilia [Wojcieszynska 2013]
- H2O2 (inactivation at 5%); Variovorax sp. [Hupert-Kocurek 2013a]
- H2O2 (partially reversible by addition of Fe(NH4)2(SO4)2); Pseudomonas stutzeri [Viggiani 2004]
- H2O2 (the immobilized enzyme is less sensitive compared to the free enzyme); Stenotrophomonas maltophilia [Wojcieszynska 2012]
- Hg2+; Pseudomonas putida, Pseudomonas sp. [Nozaki 1963, Kojima 1961, Murakami 1998]
- Hg2+ (5 mM, 74.1% of original activity); Thauera sp. K11 [Xi 2018]
- hydrogen peroxide (0.1 M, complete inactivation); Saccharolobus solfataricus [Chae 2007]
- i-Propanol; Pseudomonas putida [Bertini 1994b]
- m-fluorophenol; Pseudomonas putida [Kobayashi 1995]
- m-Hydroxybenzoate; Pseudomonas putida [Kobayashi 1995]
- m-Nitrophenol; Pseudomonas putida [Kobayashi 1995]
- m-phenanthroline; Pseudomonas putida [Hori 1973]
- methanol; Pseudomonas putida [Bertini 1994b]
- Mg2+; Pseudomonas aeruginosa [Kachhy 1976]
- monoiodoacetate (weak); Pseudomonas putida [Nozaki 1963]
- n-butanol; Pseudomonas putida [Bertini 1994b]
- n-Pentanol; Pseudomonas putida [Bertini 1994b]
- n-Propanol; Pseudomonas putida [Bertini 1994b]
- Na2B4O7; Pseudomonas aeruginosa [Kachhy 1976]
- NaN3 (the immobilized enzyme is less sensitive compared to the free enzyme); Stenotrophomonas maltophilia [Wojcieszynska 2012]
- nitrobenzene; Pseudomonas putida [Kobayashi 1995]
- NO; Pseudomonas putida [Arciero 1985]
- o-aminophenol; Pseudomonas putida [Kobayashi 1995]
- o-fluorophenol; Pseudomonas putida [Kobayashi 1995]
- o-Nitrophenol; Pseudomonas putida [Hori 1973, Kobayashi 1995]
- o-phenanthroline; Pseudomonas putida, Pseudomonas aeruginosa [Klecka 1981, Kataeva 1990]
- o-phenanthroline (not); Pseudomonas sp. [Murakami 1998]
- o-phenanthroline (weak); Pseudomonas putida [Nozaki 1963]
- p-chloromercuribenzoate; Pseudomonas aeruginosa, Pseudomonas putida [Kachhy 1976, Nozaki 1963]
- p-chloromercuribenzoate (not); Pseudomonas sp. [Kojima 1961]
- p-fluorophenol; Pseudomonas putida [Kobayashi 1995]
- p-nitrophenol; Pseudomonas putida [Kobayashi 1995]
- Pb2+ (5 mM, 85.3% of original activity); Thauera sp. K11 [Xi 2018]
- phenol; Pseudomonas putida [Bertini 1994b, Kobayashi 1995]
- salicylate; Pseudomonas putida [Kobayashi 1995]
- t-butanol; Pseudomonas putida [Bertini 1994b]
- Tiron; Pseudomonas putida [Klecka 1981]
- Tiron (weak, in the absence of O2); Pseudomonas putida mt-2 [Bartels 1984]

References:
[Junker 1994b] Junker, F.; Leisinger, T.; Cook, A.M. 3-Sulfocatechol 2,3-dioxygenase and other dioxygenases (EC 1.13.11.2 and EC 1.14.12.) in the degradative pathways of 2-aminobenzenesulfonic, benzenesulfonic and 4-toluenesulfonic acids in Alcaligenes sp. strain O-1 (1994), Microbiology, 140, 1713-1722.
[Inoue 1995] Inoue, J.; Shaw, J.P.; Rekik, M.; Harayama, S. Overlapping substrate specificities of benzaldehyde dehydrogenase (the xylC gene product) and 2-hydroxymuconic semialdehyde dehydrogenase (the xylG gene product) encoded by TOL plasmid pWW0 of Pseudomonas putida (1995), J. Bacteriol., 177, 1196-1201.
[Gibson 1971] Gibson, D.T. Assay of enzymes of aromatic metabolism (1971), Methods Microbiol., 6A, 463-478.
[Arciero 1985] Arciero, D.M.; Orville, A.M.; Lipscomb, J.D. Water and nitric oxide binding by protocatechuate 4,5-dioxygenase and catechol 2,3-dioxygenase. Evidence for binding of exogenous ligands to the active site Fe2+ of extradiol dioxygenases (1985), J. Biol. Chem., 260, 14035-14044.
[Kachhy 1976] Kachhy, A.N.; Modi, V.V. Properties of catachol-2,3-oxygenase from Pseudomonas aeruginosa (1976), Indian J. Biochem. Biophys., 13, 234-236.
[Ghosal 1987] Ghosal, D.; You, I.S.; Gunsalus, I.C. Nucleotide sequence and expression of gene nahH of plasmid NAH7 and homology with gene xylE of TOL pWWO (1987), Gene, 55, 19-28.
[Williams 1990] Williams, P.A.; Assinder, S.J.; Shaw, L.E. Construction of hybrid xylE genes between the two duplicate homologous genes from TOL plasmid pWW53: comparison of the kinetic properties of the gene products (1990), J. Gen. Microbiol., 136, 1583-1589.
[Hori 1973] Hori, K.; Hashimoto, T.; Nozaki, M. Kinetic studies on the reaction mechanism of dioxygenases (1973), J. Biochem., 74, 375-384.
[Nozaki 1963] Nozaki, M.; Kagamiyama, H.; Hayaishi, O. Metapyrocatechase, purification, crystallization and some properties (1963), Biochem. Z., 338, 582-590.
[Candidus 1994] Candidus, S.; van Pee, K.H.; Lingens, F. The catechol 2,3-dioxygenase gene of Rhodococcus rhodochrous CTM: nucleotide sequence, comparison with isofunctional dioxygenases and evidence for an active-site histidine (1994), Microbiology, 140, 321-330.
[Klecka 1981] Klecka, G.M.; Gibson, D.T. Inhibition of catechol 2,3-dioxygenase from Pseudomonas putida by 3-chlorocatechol (1981), Appl. Environ. Microbiol., 41, 1159-1165.
[Bartels 1984] Bartels, I.; Knackmusss, H.J.; Reineke, W. Suicide inactivation of catechol 2,3-dioxygenase from Pseudomonas putida mt-2 by 3-halocatechols (1984), Appl. Environ. Microbiol., 47, 500-505.
[Kataeva 1990] Kataeva, I.A.; Golovleva, L.A. Catechol 2,3-dioxygenases from Pseudomonas aeruginosa 2x (1990), Methods Enzymol., 188, 115-121.
[Lee 1977] Lee, Y.L.; Dagley, S. Comparison of two dioxygenases from Pseudomonas putida (1977), J. Bacteriol., 131, 1016-1017.
[Saeki 1980] Saeki, Y.; Nozaki, M.; Senoh, S. Cleavage of pyrogallol by non-heme iron-containing dioxygenases (1980), J. Biol. Chem., 255, 8465-8471.
[Iwaki 1982] Iwaki, M.; Nozaki, M. Immobilization of metapyrocatechase and its properties in comparison with the soluble enzyme (1982), J. Biochem., 91, 1549-1553.
[Kojima 1961] Kojima, Y.; Itada, N.; Hayaishi, O. Metapyrocatechase: a new catechol-cleaving enzyme (1961), J. Biol. Chem., 236, 2223-2228.
[Takemori 1971] Takemori, S.; Komiyama, T.; Katagiri, M. Apo- and reconstituted holoenzymes of metapyrocatechase from Pseudomonas putida (1971), Eur. J. Biochem., 23, 178-184.
[Nakai 1983] Nakai, C.; Hori, K.; Kagamiyama, H.; Nakazawa, T.; Nozaki, M. Purification, subunit structure, and partial amino acid sequence of metapyrocatechase (1983), J. Biol. Chem., 258, 2916-2922.
[Cerdan 1994] Cerdan, P.; Wasserfallen, A.; Rekik, M.; Timmis, K.N.; Harayama, S. Substrate specificity of catechol 2,3-dioxygenase encoded by TOL plasmid pWW0 of Pseudomonas putida and its relationship to cell growth (1994), J. Bacteriol., 176, 6074-6081.
[Kim 1997] Kim, K.P.; Seo, D.I.; Min, K.H.; Ka, J.O.; Park, Y.K.; Kim, C.K. Characteristics of catechol 2,3-dioxygenase produced by 4-chlorobenzoate-degrading Pseudomonas sp. S-47 (1997), J. Microbiol., 35, 295-299.
[Kang 1998] Kang, B.S.; Ha, J.Y.; Lim, J.C.; Lee, J.; Kim, C.K.; Min, K.R.; Kim, Y. Structure of catechol 2,3-dioxygenase gene from Alcaligenes eutrophus 335 (1998), Biochem. Biophys. Res. Commun., 245, 791-796.
[Park 2002] Park, D.W.; Chae, J.C.; Kim, Y.; Iida, T.; Kudo, T.; Kim, C.K. Chloroplast-type ferredoxin involved in reactivation of catechol 2,3-dioxygenase from Pseudomonas sp. S 47 (2002), J. Biochem. Mol. Biol., 35, 432-436.
[Edghill 1999] Edghill, L.A.; Russell, A.D.; Day, M.J.; Furr, J.R. Rapid evaluation of biocidal activity using a transposon-encoded catechol 2,3-dioxygenase from Pseudomonas putida (1999), J. Appl. Microbiol., 87, 91-98.
[Murakami 1998] Murakami, S.; Nakanishi, Y.; Kodama, N.; Takenaka, S.; Shinke, R.; Aoki, K. Purification, characterization, and gene analysis of catechol 2,3-dioxygenase from the aniline-assimilating bacterium Pseudomonas species AW-2 (1998), Biosci. Biotechnol. Biochem., 62, 747-752.
[Chen 1998] Chen, M.Q.; Yin, C.C.; Zhang, W.; Mao, Y.M.; Zhang, Z.H. Purification, crystallization and preliminary X-ray diffraction studies on the thermostable catechol 2,3-dioxygenase of Bacillus stearothermophilus expressed in Escherichia coli (1998), Acta Crystallogr. Sect. D, 54, 446-447.
[Milo 1999] Milo, R.E.; Duffner, F.M.; Muller, R. Catechol 2,3-dioxygenase from the thermophilic, phenol-degrading Bacillus thermoleovorans strain A2 has unexpected low thermal stability (1999), Extremophiles, 3, 185-190.
[Kita 1999] Kita, A.; Kita, S.; Fujisawa, I.; Inaka, K.; Ishida, T.; Horiike, K.; Nozaki, M.; Miki, K. An archetypical extradiol-cleaving catecholic dioxygenase: the crystal structure of catechol 2,3-dioxygenase (metapyrocatechase) from Pseudomonas putida mt-2 (1999), Structure Fold. Des., 7, 25-34.
[Bertini 1994a] Bertini, I.; Briganti, F.; Mangani, S.; Nolting, H.F.; Scozzafava, A. X-ray absorption studies on catechol 2,3-dioxygenase from Pseudomonas putida mt2 (1994), Biochemistry, 33, 10777-10784.
[Bertini 1994b] Bertini, I.; Briganti, F.; Scozzafava, A. Aliphatic and aromatic inhibitors binding to the active site of catechol 2,3-dioxygenase from Pseudomonas putida mt-2 (1994), FEBS Lett., 343, 56-60.
[Cerdan 1995] Cerdan, P.; Rekik, M.; Harayama, S. Substrate specificity differences between two catechol 2,3-dioxygenases encoded by the TOL and NAH plasmids from Pseudomonas putida (1995), Eur. J. Biochem., 229, 113-118.
[Kobayashi 1995] Kobayashi, T.; Ishida, T.; Horiike, K.; Takahara, Y.; Numao, N.; Nakazawa, A.; Nakazawa, T.; Nozaki, M. Overexpression of Pseudomonas putida catechol 2,3-dioxygenase with high specific activity by genetically engineered Escherichia coli (1995), J. Biochem., 117, 614-622.
[Hassett 2000] Hassett, D.J.; Ochsner, U.A.; Groce, S.L.; Parvatiyar, K.; Ma, J.F.; Lipscomb, J.D. Hydrogen peroxide sensitivity of catechol-2,3-dioxygenase: a cautionary note on use of xylE reporter fusions under aerobic conditions (2000), Appl. Environ. Microbiol., 66, 4119-4123.
[Kukor 1996] Kukor, J.J.; Olsen, R.H. Catechol 2,3-dioxygenases functional in oxygen-limited (hypoxic) environments (1996), Appl. Environ. Microbiol., 62, 1728-1740.
[Tropel 2002] Tropel, D.; Meyer, C.; Armengaud, J.; Jouanneau, Y. Ferredoxin-mediated reactivation of the chlorocatechol 2,3-dioxygenase from Pseudomonas putida GJ31 (2002), Arch. Microbiol., 177, 345-351.
[Kim 2005] Kim, D.; Chae, J.C.; Jang, J.Y.; Zylstra, G.J.; Kim, Y.M.; Kang, B.S.; Kim, E. Functional characterization and molecular modeling of methylcatechol 2,3-dioxygenase from o-xylene-degrading Rhodococcus sp. strain DK17 (2005), Biochem. Biophys. Res. Commun., 326, 880-886.
[Okuta 2003] Okuta, A.; Ohnishi, K.; Yagame, S.; Harayama, S. Intersubunit interaction and catalytic activity of catechol 2,3-dioxygenases (2003), Biochem. J., 371, 557-564.
[Jiang 2004] Jiang, Y.; Yang, X.; Liu, B.; Zhao, H.; Cheng, Q.; Cai, B. Catechol 2,3-dioxygenase from Pseudomonas sp. strain ND6: Gene sequence and enzyme characterization (2004), Biosci. Biotechnol. Biochem., 68, 1798-1800.
[Ishida 2004] Ishida, T.; Tanaka, H.; Horiike, K. Quantitative structure-activity relationship for the cleavage of C3/C4-substituted catechols by a prototypal extradiol catechol dioxygenase with broad substrate specificity (2004), J. Biochem., 135, 721-730.
[Viggiani 2004] Viggiani, A.; Siani, L.; Notomista, E.; Birolo, L.; Pucci, P.; Di Donato, A. The role of the conserved residues His-246, His-199, and Tyr-255 in the catalysis of catechol 2,3-dioxygenase from Pseudomonas stutzeri OX1 (2004), J. Biol. Chem., 279, 48630-48639.
[Jeong 2003] Jeong, J.J.; Kim, J.H.; Kim, C.K.; Hwang, I.; Lee, K. 3- and 4-alkylphenol degradation pathway in Pseudomonas sp. strain KL28: genetic organization of the lap gene cluster and substrate specificities of phenol hydroxylase and catechol 2,3-dioxygenase (2003), Microbiology, 149, 3265-3277.
[Junca 2004] Junca, H.; Plumeier, I.; Hecht, H.J.; Pieper, D.H. Difference in kinetic behaviour of catechol 2,3-dioxygenase variants from a polluted environment (2004), Microbiology, 150, 4181-4187.
[Farr 1968] Farr, D.R.; Cain, R.B. Catechol oxygenase induction in Pseudomonas aeruginosa (1968), Biochem. J., 106, 879-885.
[Sugimoto 2006] Sugimoto, K.; Matsufuzi, K.; Ohnuma, H.; Senda, M.; Fukuda, M.; Senda, T. Crystallization and preliminary crystallographic analysis of the catechol 2,3-dioxygenase PheB from Bacillus stearothermophilus BR219 (2006), Acta Crystallogr. Sect. F, F62, 125-127.
[Chae 2007] Chae, J.C.; Kim, E.; Bini, E.; Zylstra, G.J. Comparative analysis of the catechol 2,3-dioxygenase gene locus in thermoacidophilic archaeon Sulfolobus solfataricus strain 98/2 (2007), Biochem. Biophys. Res. Commun., 357, 815-819.
[Mars 1999] Mars, A.E.; Kingma, J.; Kaschabek, S.R.; Reineke, W.; Janssen, D.B. Conversion of 3-chlorocatechol by various catechol 2,3-dioxygenases and sequence analysis of the chlorocatechol dioxygenase region of Pseudomonas putida GJ31 (1999), J. Bacteriol., 181, 1309-1318.
[Hugo 1998] Hugo, N.; Armengaud, J.; Gaillard, J.; Timmis, K.N.; Jouanneau, Y. A novel -2Fe-2S- ferredoxin from Pseudomonas putida mt2 promotes the reductive reactivation of catechol 2,3-dioxygenase. (1998), J. Biol. Chem., 273, 9622-9629.
[Takeo 2007a] Takeo, M.; Nishimura, M.; Shirai, M.; Takahashi, H.; Negoro, S. Purification and characterization of catechol 2,3-dioxygenase from the aniline degradation pathway of Acinetobacter sp. YAA and its mutant enzyme, which resists substrate inhibition (2007), Biosci. Biotechnol. Biochem., 71, 1668-1675.
[Takeo 2007b] Takeo, M.; Nishimura, M.; Takahashi, H.; Kitamura, C.; Kato, D.; Negoro, S. Purification and characterization of alkylcatechol 2,3-dioxygenase from butylphenol degradation pathway of Pseudomonas putida MT4 (2007), J. Biosci. Bioeng., 104, 309-314.
[Cao 2008] Cao, B.; Geng, A.; Loh, K.C. Induction of ortho- and meta-cleavage pathways in Pseudomonas in biodegradation of high benzoate concentration: MS identification of catabolic enzymes (2008), Appl. Microbiol. Biotechnol., 81, 99-107.
[Wei 2009] Wei, J.; Zhou, Y.; Xu, T.; Lu, B. Rational design of catechol-2, 3-dioxygenase for improving the enzyme characteristics (2009), Appl. Biochem. Biotechnol., 162, 116-126.
[Brivio 2009] Brivio, M.; Schlosrich, J.; Ahmad, M.; Tolond, C.; Bugg, T.D. Investigation of acid-base catalysis in the extradiol and intradiol catechol dioxygenase reactions using a broad specificity mutant enzyme and model chemistry (2009), Org. Biomol. Chem., 7, 1368-1373.
[Zhu 2008] Zhu, C.; Zhang, L.; Zhao, L. Molecular cloning, genetic organization of gene cluster encoding phenol hydroxylase and catechol 2,3-dioxygenase in Alcaligenes faecalis IS-46 (2008), World J. Microbiol. Biotechnol., 24, 1687-1695.
[Guzik 2009] Guzik, U.; Gren, I.; Wojcieszynska, D.; Labuzek, S. Isolation and characterization of a novel strain of stenotrophomonas maltophilia possessing various dioxygenases for monocyclic hydrocarbon degradation (2009), Braz. J. Microbiol., 40, 285-291.
[Chi 2010] Chi, B.K.; Kobayashi, K.; Albrecht, D.; Hecker, M.; Antelmann, H. The paralogous MarR/DUF24-family repressors YodB and CatR control expression of the catechol dioxygenase CatE in Bacillus subtilis (2010), J. Bacteriol., 192, 4571-4581.
[Huang 2010] Huang, S.; Hsu, Y.; Wu, C.; Lynn, J.; Li, W. Thermal effects on the activity and structural conformation of catechol 2,3-dioxygenase from Pseudomonas putida SH1 (2010), J. Phys. Chem. B, 114, 987-992.
[George 2011] George, K.W.; Kagle, J.; Junker, L.; Risen, A.; Hay, A.G. Growth of Pseudomonas putida F1 on styrene requires increased catechol-2,3-dioxygenase activity, not a new hydrolase (2011), Microbiology, 157, 89-98.
[Hupert-Kocurek 2012] Hupert-Kocurek, K.; Guzik, U.; Wojcieszynska, D. Characterization of catechol 2,3-dioxygenase from Planococcus sp. strain S5 induced by high phenol concentration (2012), Acta Biochim. Pol., 59, 345-351.
[Hupert-Kocurek 2013a] Hupert-Kocurek, K.; Saczynska, A.; Piotrowska-Seget, Z. Cadmium increases catechol 2,3-dioxygenase activity in Variovorax sp. 12S, a metal-tolerant and phenol-degrading strain (2013), Antonie van Leeuwenhoek, 104, 845-853.
[Wojcieszynska 2013] Wojcieszynska, D.; Hupert-Kocurek, K.; Guzik, U. Factors affecting activity of catechol 2,3-dioxygenase from 2-chlorophenol-degrading Stenotrophomonas maltophilia strain KB2 (2013), Biocatal. Biotransform., 31, 141-147.
[Wojcieszynska 2012] Wojcieszynska, D.; Hupert-Kocurek, K.; Jankowska, A.; Guzik, U. Properties of catechol 2,3-dioxygenase from crude extract of Stenotrophomonas maltophilia strain KB2 immobilized in calcium alginate hydrogels (2012), Biochem. Eng. J., 66, 1-7.
[Wojcieszynska 2011] Wojcieszynska, D.; Hupert-Kocurek, K.; Gren, I.; Guzik, U. High activity catechol 2,3-dioxygenase from the cresols - degrading Stenotrophomonas maltophilia strain KB2 (2011), Int. Biodeter. Biodegrad., 65, 853-858.
[Comte 2013] Comte, A.; Christen, P.; Davidson, S.; Pophillat, M.; Lorquin, J.; Auria, R.; Simon, G.; Casalot, L. Biochemical, transcriptional and translational evidences of the phenol-meta-degradation pathway by the hyperthermophilic (2013), PLoS One, 8, e82397.
[Izzo 2005] Izzo, V.; Notomista, E.; Picardi, A.; Pennacchio, F.; di Donato, A. The thermophilic archaeon Sulfolobus solfataricus is able to grow on phenol (2005), Res. Microbiol., 156, 677-689.
[Acikgoz 2016] Acikgoz, E.; Ozcan, B. Phenol biodegradation by halophylic archaea (2016), Int. Biodeter. Biodegrad., 107, 140-146.
[Mohite 2015] Mohite, B. Efficient biotransformation of phenol and its derivatives using Streptococcus epidermis by catechol 2,3-dioxygenase metabolism (2015), Environ. Engin. Manag. J., 14, 843-849 .
[Xie 2014] Xie, Y.; Yu, F.; Wang, Q.; Gu, X.; Chen, W. Cloning of catechol 2,3-dioxygenase gene and construction of a stable genetically engineered strain for degrading crude oil (2014), Indian J. Microbiol., 54, 59-64 .
[Hassan 2018] Hassan, H.A.; Aly, A.A. Isolation and characterization of three novel catechol 2,3-dioxygenase from three novel haloalkaliphilic BTEX-degrading Pseudomonas strains (2018), Int. J. Biol. Macromol., 106, 1107-1114 .
[Hupert-Kocurek 2015] Hupert-Kocurek, K.; Wojcieszylska, D.; Guzik, U.; Borowski, T. A single amino acid substitution within catalytically non-active N-terminal domain of catechol 2,3-dioxygenase (C23O) increases enzyme activity towards 4-chlorocatechol (2015), J. Mol. Catal. B, 122, 64-71 .
[Hassan 2014b] Hassan, H.; Zein Eldein, A.; Rizk, N. Cloning and kinetic properties of Catechol 2,3-dioxygenase from novel alkaliphilic BTEX-degrading Pseudomonas sp. HB01 (2014), Life Sci. J., 11, 376-384 .
[Guo 2015] Guo, G.; Fang, T.; Wang, C.; Huang, Y.; Tian, F.; Cui, Q.; Wang, H. Isolation and characterization of two novel halotolerant catechol 2,3-dioxygenases from a halophilic bacterial consortium (2015), Sci. Rep., 5, 17603 .
[Hupert-Kocurek 2014b] Hupert-Kocurek, K.; Wojcieszylska, D.; Guzik, U. Activity of a carboxyl-terminal truncated form of catechol 2,3-dioxygenase from Planococcus sp. S5 (2014), Sci. World J., 2014, 598518 .
[Muthu 2018] Muthu, M.; Ophir, Y.; Macdonald, L.J.; Vaidya, A.; Lloyd-Jones, G. Versatile catechol dioxygenases in Sphingobium scionense WP01T (2018), Antonie van Leeuwenhoek, 111, 2293-2301 .
[Liu 2019] Liu, Z.; Zhang, Y.; Bian, C.; Xia, T.; Gao, Y.; Zhang, X.; Wang, H.; Ma, H.; Hu, Y.; Wang, X. Highly sensitive microbial biosensor based on recombinant Escherichia coli overexpressing catechol 2,3-dioxygenase for reliable detection of catechol (2019), Biosens. Bioelectron., 126, 51-58 .
[Hassan 2017] Hassan, H.A.; Aly, A.A. Isolation and characterization of three novel catechol 2,3-dioxygenase from three novel haloalkaliphilic BTEX-degrading Pseudomonas strains (2017), Int. J. Biol. Macromol., 106, 1107 .
[Xi 2018] Xi, L.; Liu, D.; Wang, L.; Qiao, N.; Liu, J. Catechol 2,3-dioxygenase from a new phenolic compound degrader Thauera sp. K11 purification and biochemical characterization (2018), J. Basic Microbiol., 58, 255-262 .
[Zeng 2020] Zeng, X.H.; Du, H.; Zhao, H.M.; Xiang, L.; Feng, N.X.; Li, H.; Li, Y.W.; Cai, Q.Y.; Mo, C.H.; Wong, M.H.; He, Z.L. Insights into the binding interaction of substrate with catechol 2,3-dioxygenase from biophysics point of view (2020), J. Hazard. Mater., 391, 122211 .
[Li 2021] Li, J.; Li, Z.; Cao, M.; Liu, J. Expression and characterization of catechol 1,2-dioxygenase from Oceanimonas marisflavi 102-Na3 (2021), Protein Expr. Purif., 188, 105964 .
[Adewale 2021] Adewale, P.; Lang, A.; Huang, F.; Zhu, D.; Sun, J.; Ngadi, M.; Yang, T.C. A novel Bacillus ligniniphilus catechol 2,3-dioxygenase shows unique substrate preference and metal requirement (2021), Sci. Rep., 11, 23982 .